Pathway figure: PGRN Inhibits B‐cell Activation and IgE Production through the PGRN‐IFITM3‐STAT1 Signaling Pathway
Paper: PGRN Inhibits Early B‐cell Activation and IgE Production Through the IFITM3‐STAT1 Signaling Pathway in Asthma. Pingping Zhang, et al. Adv Sci (Weinh). 2024 Dec;11(45). PMC11615816, F6
Possible Homo sapiens genes, matched automatically to the figure's text: GRN, IFITM2, DCR, CD19, AN, CD38, MICE

Caption: PGRN Inhibits B‐cell Activation and IgE Production through the PGRN‐IFITM3‐STAT1 Signaling Pathway. A) The volcano plot illustrates the differential gene expression between WT and PGRN KO mice, displaying log2 fold change (log2FC) on the x‐axis and –log10(Q) values on the y‐axis for each gene, with colors representing different levels of significance. B) Differentially expressed (DE) genes overlapping with BCR‐associated genes from the KEGG database are highlighted. C) The mRNA levels of Ifitm3 in B cells from WT and PGRN KO mice are shown (n = 9). D) Western blot analysis shows the expression of 14‐3‐3σ and IFITM3 in B cells from WT and PGRN KO mice, using β‐actin as a loading control. The blots shown are representative of three independent experiments. E‐F) Chromatin immunoprecipitation (ChIP) was performed on purified splenic B cells from WT mice, followed by DNA purification and PCR (left) and real‐time PCR (right) using primers specific to the 14‐3‐3σ promoter. G) A luciferase reporter assay was conducted in HEK293T cells to assess the regulation of 14‐3‐3σ promoter activity, utilizing the pGL3‐14‐3‐3σ promoter and pAd5‐E1‐CMV‐STAT1 plasmid. H) Western blot analysis of pSTAT5, STAT5, pIKKβ, IKKβ, pP65, and P65 in B cells from WT and PGRN KO mice following in vitro stimulation with soluble antigen, with representative blots from three independent experiments. I) Western blot analysis of pSTAT1 and pPI3K levels in B cells from WT and PGRN KO mice treated with caraphenol A, using total protein as a control; representative blots are from three independent experiments. J) Western blot analysis showing the expression of 14‐3‐3σ and IFITM3 in B cells from WT and PGRN KO mice treated with caraphenol A, with β‐actin or total protein as controls; blots represent three independent experiments. K,L) Flow cytometry data showing levels of IgE and IgG1 in B cells from WT, PGRN KO, and PGRN KO mice treated with the STAT1 inhibitor Fludarabine after a 5‐day in vitro stimulation with anti‐CD40 antibody and IL‐4 (n = 3). M,N) Flow cytometry data displaying IgE and IgG1 levels in B cells from WT, PGRN KO, and PGRN KO mice treated with the IFITM3 inhibitor caraphenol A following a 5‐day in vitro stimulation with anti‐CD40 antibody and IL‐4 (n = 5). O) Flow cytometric analysis of B‐cell subsets within PBMCs from healthy controls (HCs) and asthma patients, quantifying the percentages of naive B, memory B, transitional B, and plasmablast cells (n = 6). P) A schematic overview of the house dust mite (HDM)‐induced asthma mouse model. Q) Proportions of B cells gated from O. R) Serum IgE levels in HCs and asthma patients (n = 10). S) PBMCs from HCs and asthma patients were labeled with APC‐anti‐CD19 antibody, followed by biotin‐conjugated F(ab’)2 Ig(M+G) and streptavidin, then stimulated at 37 °C. Following stabilization and permeabilization, mean fluorescence intensities (MFIs) of pY and pBTK were measured via flow cytometry (n = 10). T) Western blot analysis shows PGRN, 14‐3‐3σ, and IFITM3 expression in WT and asthma model mice, as well as in HCs and asthma patients, with β‐actin as a control; blots are representative of three independent experiments. U) Western blot analysis of B cells from WT, asthma model mice, and asthma model mice treated with PGRN in vitro, assessing pPI3K, pCD19, pBTK, and 14‐3‐3σ expression, using β‐actin as the control. Blots are from three independent experiments. V) ELISA analysis of serum IgE levels in WT mice, asthma model mice, and asthma model mice treated with PGRN in vivo (n = 6)
